Regulated operon: tkt
Species: Bacillus subtilis 168
Database: DBTBS 4.1

Genes
Genes Synonyms Direction Genome position Function COG ID
tkt tktA + 1919861..1921864 COG0021G

Operon evidence: Genome analysis
Reference: Schiott T, et al. (1997)

Promoters

Binding factor Regulation Location Absolute position Binding seq.(cis-element) Experimental evidence
Spo0A Negative ND ND ND Molle V, et al. (2003): GS CH

Terminator

Terminator sequence Absolute position Position from stop codon Free energy [kcal/mol] Downstream of
TGAAAGAGGATGAGTCAAATCATCCTCTTTTTCTTGTTTATC
     >>>>>>>>      <<<<<<<<
1921875..1921896
11..32
-13.9
tkt
